Pathway figure: Flavonoids: A Myth or a Reality for Cancer Therapy?
Paper: Flavonoids: A Myth or a Reality for Cancer Therapy?. Cinzia Forni, et al. Molecules. 2021 Jun;26(12):3583. PMC8230897, F2

Caption: Flavonoid biosynthetic pathway. Aureusidin synthase (AUS), chalcone isomerase (CHI), chalcone reductase (CAR), chalcone synthase (CHS), dihydroflavonol-4-reductase (DHFR), flavonol synthase (FLS), flavone synthase (FNS), isoflavone reductase (IR), isoflavone synthase (IS), leucoanthocyanidin reductase (LACR), rhamnosyl transferase (RT).
